Physiological and rearranged NTRK genes/TRK receptors and intracellular signaling
NTRK Fusions in Central Nervous System Tumors: A Rare, but Worthy Target. Alessandro Gambella, et al. Int J Mol Sci. 2020 Feb;21(3):753. PMC7037946, F1

Physiological and rearranged NTRK genes/TRK receptors and intracellular signaling. The PLC-γ, MAPK, and PI3-K intracellular pathways (here represented by the DAG/IP3, RAS/MEK/ERK, and PI3-K/AKT components, respectively) are activated either from the wild-type form of NTRK, and the chimeric fusion receptors (e.g., BCAN-NTRK1 and ETV6-NTRK3). However, the latter happens in a ligand-free constitutively activated fashion, leading to oncogenic activation. The NTRK inhibitors (TKI, here represented by entrectinib and larotrectinib) achieve their antitumor activity by interacting with the intracellular domain of the chimeric receptors, inhibiting the recruitment of the signaling pathway.
